Autism
Organism: Homo sapiens
Source: UniProt keyword, keyword

Members (30):
- AUTS2, BCKDK, CACNA1C, CAPRIN1, CEP41, CHD8, CNTNAP2, CTNND2, DIPK2A, DIPK2B, EFR3A, EIF4E, EN2, KCND2, KCTD13, KDM5A, MARK1, MECP2, NLGN1, NLGN3, NLGN4X, PTCHD1, RPL10, SCN1A, SETD5, SHANK2, SLC9A9, SYNGAP1, TMLHE, ZMYM3